# Potassium inwardly-rectifying channel, subfamily J, member 12 (gene KCNJ12, UniProt A2VDS5, BMDBP02605)

Organism: Bos taurus
Type: enzyme
General function: Involved in inward rectifier potassium channel activity

## Associated metabolites
Potassium